Systematic summary of survival and death signalling during the life of hair follicle stem cells
A systematic summary of survival and death signalling during the life of hair follicle stem cells. Xi-Min Hu, et al. Stem Cell Res Ther. 2021;12:453. PMC8359037, F7

The apoptotic pathway in HFSCs. There are two apoptotic pathways, namely, the intrinsic pathway initiated by intracellular stresses (e.g., ROS and DNA damage) and the extrinsic pathway triggered by extracellular cues. a Intrinsic stressors upregulate the expression/activation of proapoptotic BCL-2 family members and suppress anti-apoptotic BCL-2 family proteins, resulting in MOMP. Intrinsic stressors can also induce the overexpression of proapoptotic proteins (e.g., NOXA (proapoptotic BH3-only protein, also known as PMAIP1 [phorbol-12-myristate-13-acetate-induced protein 1]), p53 upregulated modulator of apoptosis (PUMA), and apoptosis regulator Bcl-2-associated X protein (Bax)) in the p53-based apoptotic pathway, which is induced by the activation and stabilization of p53 through phosphorylation leading to its nuclear translocation, DNA binding and transcriptional initiation. Once MOMP is induced, cyt-c is released from the mitochondrial intermembrane and associates with caspase-9 and Apaf-1 to form apoptosomes, which can activate caspase-3 or caspase-7, causing apoptosis. b The extrinsic apoptotic pathway is triggered by the combination of the tumour necrosis factor receptor (TNFR) family members and specific TNF family ligands, leading to a caspase response. Once bound, TNFR/TNF undergoes a conformational change resulting in the recruitment of Fas-associated death domain (FADD) and subsequently pro-caspases-8 to form the death-inducing signalling complex (DISC). Finally, activated and cleaved caspase-3 leads to the occurrence of apoptosis, with characteristic changes such as phosphatidylserine plasma membrane exposure, DNA fragmentation, and the formation of apoptotic bodies. Remarkably, the intrinsic and extrinsic pathways are connected via the Bid protein. The T-shaped lines indicate inhibitory interactions involved in this pathway, and the solid arrows indicate activating interactions

Candidate Homo sapiens genes, from OCR of the figure and alias matching: MDM2, BAX, CASP9, CASP3, FADD
